MNXR167618: reaction in the MetaNetX namespace

Reaction: (2E,19Z,22Z,25Z,28Z)-tetratriacontapentaenoyl-CoA + H2O = (3R)-hydroxy-(19Z,22Z,25Z,28Z)-tetratriacontatetraenoyl-CoA
Mass and charge balanced.
Compounds:
- (2E,19Z,22Z,25Z,28Z)-tetratriacontapentaenoyl-CoA (MNXM145980; chebi:76436), C55H88N7O17P3S, charge -4, SMILES CCCCC/C=C\C/C=C\C/C=C\C/C=C\CCCCCCCCCCCCCCC/C=C/C(=O)SCCNC(=O)CCNC(=O)[C@H](O)C(C)(C)COP(=O)([O-])OP(=O)([O-])OC[C@H]1O[C@@H](N2C=NC3=C2N=CN=C3N)[C@H](O)[C@@H]1OP(=O)([O-])[O-]
- H2O (WATER; mnx:WATER), H2O, charge 0, SMILES [H]O[H]
- (3R)-hydroxy-(19Z,22Z,25Z,28Z)-tetratriacontatetraenoyl-CoA (MNXM146004; chebi:76435), C55H90N7O18P3S, charge -4, SMILES CCCCC/C=C\C/C=C\C/C=C\C/C=C\CCCCCCCCCCCCCCC[C@@H](O)CC(=O)SCCNC(=O)CCNC(=O)[C@H](O)C(C)(C)COP(=O)([O-])OP(=O)([O-])OC[C@H]1O[C@@H](N2C=NC3=C2N=CN=C3N)[C@H](O)[C@@H]1OP(=O)([O-])[O-]

The same reaction in each source database:
- Rhea 39399: (3R)-hydroxy-(19Z,22Z,25Z,28Z)-tetratriacontatetraenoyl-CoA = (2E,19Z,22Z,25Z,28Z)-tetratriacontapentaenoyl-CoA + H2O
